Text mining of the figure suggests these Homo sapiens genes: HGF, IGF1R, PTEN, MTOR

Caption: Receptor tyrosine kinases and their known ligands are often overexpressed in SCLC. Defective receptor tyrosine kinases and their respective growth factors in SCLC include VEGFR/VEGF, c-Kit/ SCF, c-MET/HGF, FGFR/FGF and IGF-1R/IGF. Through activation of multiple pathways, including the PI3K/AKT/mTOR pathway that also is known to be dysregulated in SCLC, they are involved in survival, apoptosis, cell cycle regulation and translation.
Paper: 小细胞肺癌的的分子发病机制. Sandra P. D'ANGELO, et al. Zhongguo Fei Ai Za Zhi. 2010 Nov 20;13(11):C46-C57. PMC6134416, F3
Pathway figure: Receptor tyrosine kinases and their known ligands are often overexpressed in SCLC
